Relations of Homo sapiens LINC01619 in Comparative Toxicogenomics Database, through Pathway Commons

LINC01619 is affected by N(alpha)-methyl-L-tryptophan [PMID 31054353]; N,N-diethyl-m-toluamide [PMID 28991164]; S-(1,2-dichlorovinyl)-L-cysteine [PMID 35811015]; aflatoxin B1 [PMID 32234424]; all-trans-retinoic acid [PMID 23724009]; bisphenol A [PMID 31601247]; fipronil [PMID 28991164]; fulvestrant [PMID 31601247]; lipopolysaccharide [PMID 35811015]; triclosan [PMID 30510588].